Enalaprilat
organism not stated, Comparative Toxicogenomics Database, MeSH D015773

Enalaprilat results in decreased susceptibility to protein modified form:
- AGT (PMID 24342267)

Interactions in context:
- Enalaprilat inhibits the reaction [AGT protein modified form results in decreased abundance of gamma-Aminobutyric Acid] (PMID 24342267)
- Enalaprilat inhibits the reaction [AGT protein modified form results in decreased expression of GAD1] (PMID 24342267)
- Enalaprilat inhibits the reaction [AGT protein modified form results in decreased expression of IL10 protein] (PMID 24342267)
- Enalaprilat inhibits the reaction [AGT protein modified form results in increased abundance of Aldosterone] (PMID 24342267)
- Enalaprilat inhibits the reaction [AGT protein modified form results in increased abundance of Norepinephrine] (PMID 24342267)
- Enalaprilat inhibits the reaction [AGT protein modified form results in increased expression of CCL2] (PMID 24342267)
- Enalaprilat inhibits the reaction [AGT protein modified form results in increased expression of MYH7 mRNA] (PMID 24342267)
- Enalaprilat inhibits the reaction [AGT protein modified form results in increased expression of NPPA mRNA] (PMID 24342267)
- Enalaprilat inhibits the reaction [AGT protein modified form results in increased expression of TH] (PMID 24342267)
- [Glucose co-treated with Enalaprilat] results in decreased expression of FN1 mRNA (PMID 18594743)

Effects on cell and tissue processes:
- Enalaprilat inhibits the reaction [AGT protein modified form affects negative regulation of interleukin-10 production], in Paraventricular Hypothalamic Nucleus (PMID 24342267)
- Enalaprilat inhibits the reaction [AGT protein modified form affects negative regulation of interleukin-10 production], in Plasma (PMID 24342267)
- Enalaprilat inhibits the reaction [AGT protein modified form affects positive regulation of cytokine production involved in inflammatory response], in Paraventricular Hypothalamic Nucleus (PMID 24342267)
- Enalaprilat inhibits the reaction [AGT protein modified form affects positive regulation of monocyte chemotactic protein-1 production], in Paraventricular Hypothalamic Nucleus (PMID 24342267)
- Enalaprilat inhibits the reaction [AGT protein modified form affects positive regulation of systemic arterial blood pressure], in Arteries (PMID 24342267)
- Enalaprilat inhibits the reaction [Cocaine results in increased vasoconstriction], in Arterioles (PMID 1646895)
